Possible Homo sapiens genes, matched automatically to the figure's text: BCL3, KRT19, CTSD, POR, TF, TH, ESR1, ESR2

Caption: Molecular mechanism of GNC against IR-induced DOR. (A) Key targets involved in the estrogen signaling pathway. (B) Schematic of the therapeutic effects of GNC in regulating insulin sensitivity and promoting ovarian function
Paper: Gengnianchun formula ameliorates insulin resistance-induced diminished ovarian reserve via the estrogen signaling pathway: evidence from network pharmacology and experimental validation. Yanqiu Rao, et al. J Ovarian Res. 2025;18(NA). PMC11898993, F8
Pathway figure: Molecular mechanism of GNC against IR-induced DOR
